SSR4: pathway-derived functional interactions
Reactome functional interaction network. Organism: Homo sapiens.

SSR4 is acted on by [catalysis] SEC11A, SEC11C, SPCS1, SPCS2, SPCS3.
SSR4 is functionally linked, without direction, to [same complex, shared input] FAU, RPL10, RPL10A, RPL11, RPL12, RPL13, RPL13A, RPL14, RPL15, RPL17, RPL18, RPL18A, RPL19, RPL21, RPL22, RPL23, RPL23A, RPL24, RPL26, RPL27, RPL27A, RPL28, RPL29, RPL3, RPL30, RPL31, RPL32, RPL34, RPL35, RPL35A, RPL36, RPL36A, RPL37, RPL37A, RPL38, RPL39, RPL4, RPL41, RPL5, RPL6, RPL7, RPL7A, RPL8, RPL9, RPLP0, RPLP1, RPLP2, RPS10, RPS11, RPS12, RPS13, RPS14, RPS15, RPS15A, RPS16, RPS17, RPS18, RPS19, RPS2, RPS20, RPS21, RPS23, RPS24, RPS25, RPS26, RPS27, RPS27A, RPS28, RPS29, RPS3, RPS3A, RPS4X, RPS4Y1, RPS5, RPS6, RPS7, RPS8, RPS9, RPSA, UBA52.
SSR4 is functionally linked, without direction, to [same complex] DDOST, RPN1, RPN2, SEC61B, SEC61G, SSR1, SSR2, SSR3, TRAM1.
SSR4 is functionally linked, without direction, to [shared input] SRP14, SRP19, SRP54, SRP68, SRP72, SRP9, SRPRA, SRPRB.